R-S-Cysteinylglycine (cpd16496) in ModelSEED biochemistry

formula C5H9N2O3RS, charge 0, mass 204.0; SMILES *SC[C@H]([NH3+])C(=O)NCC(=O)[O-]

Synonyms: an S-substituted L-cysteinylglycine

KEGG C05729; ChEBI 143103

Formed in:
- H2O + R-S-Glutathione <=> L-Glutamate + R-S-Cysteinylglycine (rxn11997, EC 2.3.2.2)
Consumed in:
- H2O + R-S-Cysteinylglycine <=> Glycine + R-S-Alanine (rxn12003, EC 3.4.11.1, 3.4.11.2)
- H2O + R-S-Cysteinylglycine <=> Glycine + S-Alkyl-L-cysteine (rxn54873)